Operon: cycA
Organism: Escherichia coli K-12 MG1655
Source: RegulonDB 14.5
Location: 4429864-4431276, forward strand
Promoter sequences: the transcription start is the capital letter

Genes in order:
1. cycA (b4208): D-serine/alanine/glycine:H+symporter

Transcription units:
- cycA, from promoter cycAp, start -84 from cycA, sequence aattaacattagatctaaatcttagtattcatcccgcgtattgttacctaatatcgatgaGtcccgatacagattcgtcgt; repressed by GcvB. Weak evidence, PMID 35336222.
